Pathway figure: PhyR-NepR-EcfG-like sigma factor regulatory pathway in C
Paper: Stressed by a Lov Triangle. Silvia Ardissone, et al. J Bacteriol. 2012 Jun;194(12):3035-3037. PMC3370861, F1

Caption: (A) PhyR-NepR-EcfG-like sigma factor regulatory pathway in C. crescentus. Under nonstress conditions, the anti-sigma factor NepR binds to σT, preventing its association with RNA polymerase. Upon phosphorylation of PhyR by PhyK (activated by stress conditions) or LovK (under conditions that determine low levels of LovR), PhyR∼P binds to NepR so that σT is released and can recruit the RNA polymerase complex for the expression of target genes (dashed lines indicate that lovK and lovR are among the genes activated by σT). When present at high levels, LovR can act as a sink for phosphate and turn LovK into a phosphatase that would keep PhyR unphosphorylated, which would then result in a decrease of expression for σT-dependent genes. (B) Parallel between the DivK-DivJ-PleC-PleD and LovR-LovK-PhyK-PhyR systems. In both cases, a single-domain RR (DivK and LovR), two His kinase-phosphatases (DivJ-PleC and LovK-PhyK), and an RR with output domain that regulate downstream events (PleD and PhyR) are involved. DivK can stimulate the autokinase activity of both DivJ and PleC and determine whether PleC acts as a kinase or a phosphatase. LovR determines if LovK acts as kinase or phosphatase on PhyR, but it is not known whether LovR interacts with PhyK as well. PleD is a substrate for both PleC and DivJ, whereas PhyR is a substrate for both LovK and PhyK. The single-domain RRs not only are a sink for phosphate but can also regulate other processes (cell cycle progression in the case of DivK and cell attachment in the case of LovR).
